Organism: Mus musculus
Source: PhosphoSitePlus regulatory sites

Modified sites with a known effect (1):
- K82 sumoylation: HIESGIIkQERDGPV | domain HSF_DNA-bind | function: molecular association, regulation | other binding: DNA (induced) | PMID 11278381

Protein: Hsf2 (heat shock factor 2)
Protein type: DNA-binding
UniProt: P38533
